Data on one enzyme class from the literature (BRENDA) (part 2 of 3)
Reaction: 2 geranylgeranyl diphosphate = 15-cis-phytoene + 2 diphosphate

Li, F.; Vallabhaneni, R.; Yu, J.; Rocheford, T.; Wurtzel, E.T. The maize phytoene synthase gene family: overlapping roles for carotenogenesis in endosperm, photomorphogenesis, and thermal stress tolerance (2008), Plant Physiol., 147, 1334-1346.
Organisms: Zea mays
Localisation: amyloplast (isoform PSY1 is localized to amyloplast envelope membrane); membrane (isoform PSY1 is localized to amyloplast envelope membrane)
Source tissue: endosperm (carotenoid accumulation in endosperm requires expression of isoform PSY1. Total carotenoid content correlates with endosperm transcript levels at day 20 after pollination for PSY1, but not for isoforms PSY2 or PSY3); leaf (carotenogenesis requires phytochrome-dependent and phytochrome-independent photoregulation of isoform PSY2 plus non-photoregulated expression of isoform PSY1); leaf (isoform PSY1 is required for carotenogenesis in the dark and for heat stress tolerance)

Welsch, R.; Wuest, F.; Baer, C.; Al-Babili, S.; Beyer, P. A third phytoene synthase is devoted to abiotic stress-induced abscisic acid formation in rice and defines functional diversification of phytoene synthase genes (2008), Plant Physiol., 147, 367-380.
Organisms: Oryza sativa
Localisation: chloroplast
Source tissue: isoform PSY3 transcript levels show almost no tissue-specific differences and are not affected by light. Transcripts are up-regulated during increasing abscisic acid formation upon salt treatment and drought, with simultaneous induction of genes encoding 9-cis-epoxycarotenoid dioxygenases; root (intense up-regulation of transcripts during increasing abscisic acid formation upon salt treatment and drought)
Post-translational modification: proteolytic modification (sequence contains a 53-residue chloroplast transit peptide)
Subunits: x * 43000, SDS-PAGE, mature protein
Molecular weight: 43000 Da (x * 43000, SDS-PAGE, mature protein)
Cloning: expression in pea

Munne-Bosch, S.; Falara, V.; Pateraki, I.; Lopez-Carbonell, M.; Cela, J.; Kanellis, A.K. Physiological and molecular responses of the isoprenoid biosynthetic pathway in a drought-resistant Mediterranean shrub, Cistus creticus exposed to water deficit (2009), J. Plant Physiol., 166, 136-145.
Organisms: Cistus creticus
Source tissue: leaf

Borthakur, D.; Lu, J.; Chen, H.; Lin, C.; Du, Y.; Liang, Y. Expression of phytoene synthase (psy) gene and its relation with accumulation of carotenoids in tea [Camellia sinensis (L) O Kuntze] (2008), Afr. J. Biotechnol., 7, 434-438.
Organisms: Camellia sinensis, Daucus carota, Prunus mume, Solanum lycopersicum
Source tissue: leaf [Camellia sinensis]
Application: agriculture (psy gene of tea cultivars is closely correlated to accumulation of carotenoids which are precursors of tea flavour volatiles, thus the expression strength of psy gene can be used as an indicator for screening quality of tea cultivars) [Camellia sinensis]; analysis (psy gene of tea cultivars is closely correlated to accumulation of carotenoids which are precursors of tea flavour volatiles, thus the expression strength of psy gene can be used as an indicator for screening quality of tea cultivars) [Camellia sinensis]

Fujisawa, M.; Watanabe, M.; Choi, S.K.; Teramoto, M.; Ohyama, K.; Misawa, N. Enrichment of carotenoids in flaxseed (Linum usitatissimum) by metabolic engineering with introduction of bacterial phytoene synthase gene crtB (2008), J. Biosci. Bioeng., 105, 636-641.
Organisms: Pantoea ananatis
Function: metabolism (first step in the biosynthesis of alpha-carotene, beta-carotene, and lutein)
Cloning: expressed under the control of the cauliflower mosaic virus 35S constitutive promoter or the Arabidopsis thaliana fatty acid elongase 1 gene seed-specific promoter in linseed flax Linum usitatissimum after transformation with Agrobacterium tumefaciens, in both cases transcripts are only detectable in seeds but not in leaves
Application: biotechnology (developement nutritional plants enriched with carotenoids); food industry (developement nutritional plants enriched with carotenoids)

Bhatnagar, M.; Prasad, K.; Bhatnagar-Mathur, P.; Lakshmi Narasu, M.; Waliyar, F.; Sharma, K. An efficient method for the production of marker-free transgenic plants of peanut (Arachis hypogaea L.) (2010), Plant Cell Rep., 29, 495-502.
Organisms: Zea mays
Cloning: expressed in peanut Arachis hypogaea under control of the Arabidopsis thaliana oleosin promoter after transformation with Agrobacterium tumefaciens
Application: agriculture (creation of marker-free transgenic plants); biotechnology (creation of marker-free transgenic plants)

Rodriguez-Villalon, A.; Gas, E.; Rodriguez-Concepcion, M. Phytoene synthase activity controls the biosynthesis of carotenoids and the supply of their metabolic precursors in dark-grown Arabidopsis seedlings (2009), Plant J., 60, 424-435.
Organisms: Arabidopsis thaliana
Function: metabolism (catalyzation of the first two steps of the carotenoid biosynthesis)
Expression: up-regulated (mRNA level increases when dark-grown seedlings come from dark to light, which leads to a deetiolation and the forming of chloroplasts, similar results can be observed with seedlings growing in the dark when treated with paclobutrazol, an inhibitor of the regulatory hormone gibberellin)
Source tissue: cotyledon

Li, F.; Tzfadia, O.; Wurtzel, E. The phytoene synthase gene family in the Grasses: Subfunctionalization provides tissue-specific control of carotenogenesis (2009), Plant Signal. Behav., 4, 208-211.
Organisms: Oryza sativa, Sorghum sp., Zea mays

Tran, D.; Haven, J.; Qiu, W.G.; Polle, J.E. An update on carotenoid biosynthesis in algae: phylogenetic evidence for the existence of two classes of phytoene synthase (2009), Planta, 229, 723-729.
Organisms: Aureococcus anophagefferens, Chlamydomonas reinhardtii, Chlorella variabilis, Nostoc sp. PCC 7120 = FACHB-418, Synechocystis sp. PCC 6803, Volvox carteri, Cyanidioschyzon merolae, Emiliania huxleyi, Phaeodactylum tricornutum, Dunaliella salina, Dunaliella sp. 336, Haematococcus lacustris, Micromonas commoda, Micromonas pusilla CCMP1545, Ostreococcus sp. 'lucimarinus', Ostreococcus sp. RCC809, Ostreococcus tauri, Solanum lycopersicum, Zea mays

Maass, D.; Arango, J.; Wuest, F.; Beyer, P.; Welsch, R. Carotenoid crystal formation in Arabidopsis and carrot roots caused by increased phytoene synthase protein levels (2009), PLoS ONE, 4, e6373.
Organisms: Arabidopsis thaliana, Daucus carota subsp. carota, Daucus carota subsp. sativus
Source tissue: leaf [Daucus carota subsp. sativus, Arabidopsis thaliana, Daucus carota subsp. carota]
Cloning: after transformation psy is not only expressed in leaves but also in roots and seed derived calli, leading to coloured roots [Arabidopsis thaliana]; after transformation with bacterial crtB PSY transcrips are detectable and the white roots get coloured [Daucus carota subsp. sativus]; after transformation with bacterial crtB PSY was not only expressed in leaves but also in roots, leading to coloured roots (roots of wild carrots are white) [Daucus carota subsp. carota]

Kachanovsky, D.E.; Filler, S.; Isaacson, T.; Hirschberg, J. Epistasis in tomato color mutations involves regulation of phytoene synthase 1 expression by cis-carotenoids (2012), Proc. Natl. Acad. Sci. USA, 109, 19021-19026.
Organisms: Solanum lycopersicum
Natural substrates and products: geranylgeranyl diphosphate -> 15-cis-phytoene + 2 diphosphate
Function: malfunction (the recessive mutation yellow-flesh (locus r) in tomato eliminates fruit carotenoids by disrupting the activity of the fruit-specific phytoene synthase, PSY1, allele r2997 of yellow-flesh eliminates transcription of PSY1 in fruits. Fruits of the recessive mutation tangerine (t) appear orange due to accumulation of 7,9,7',9'-tetra-cis-lycopene (prolycopene) as a result of a mutation in the carotenoid cis-trans isomerase, tangerine is epistatic to yellow-flesh, interaction between tangerine and yellow-flesh at the molecular level, overview); metabolism (PSY1 catalyzes the first committed step in the carotenoid biosynthesis pathway, the formation of phytoene from two molecules of geranylgeranyl diphosphate); physiological function (molecular mechanism underlying the epistasis of mutations tangerine over yellow-flesh and suggest the involvement of cis-carotenoid metabolites in a feedback regulation of PSY1 gene expression)
Source tissue: fruit
Variants: G520R (naturally occuring mutation in allele t3406); G546E (naturally occuring mutation in allele t9776); L241K (naturally occuring mutation in allele t4838); a frameshift mutation due to a single-nucleotide insertion in codon 226 of CRTISO, which leads to an early stop codon, was found in t3002. The other alleles in the M82 variety carry missense mutations: L241K in t4838, G520R in t3406, and G546E in t9776. Expression analysis of wild-type and mutant enzymes in vivo and comparisons, overview
Cloning: cloning and genetic analysis of fruit-specific phytoene synthase, PSY1, and mutant lines tangerine and yellow-flesh with mutant alleles t3183 and r2997, respectively

Kato, S.; Takaichi, S.; Ishikawa, T.; Asahina, M.; Takahashi, S.; Shinomura, T. Identification and functional analysis of the geranylgeranyl pyrophosphate synthase gene (crtE) and phytoene synthase gene (crtB) for carotenoid biosynthesis in Euglena gracilis (2016), BMC Plant Biol., 16, 4-15.
Organisms: Euglena gracilis, Euglena gracilis Z
Function: evolution (Euglena gracilis CrtB belongs to a clade that is distinct from groups of algae and higher plants) [Euglena gracilis]; metabolism (the enzyme catalyzes an early step of carotenoid biosynthesis. The carotenoid biosynthetic pathway responds to excess light stress at the level of crtB transcription) [Euglena gracilis]
Expression: up-regulated (the expression of gene crtB in cells cultured at 25°C under continuous illumination increases 1.3fold relative to control) [Euglena gracilis]
Localisation: no predictable plastid transit peptide in the N-terminal region of EgCrtB. The stigma of the alga is surrounded by a single membrane and has no structural similarity to the chloroplast. This suggests that EgCrtB might be transported to stigmata as well as plastids and that EgCrtB might contain an as-yet unidentified signal sequence [Euglena gracilis]
Cloning: gene crtB, DNA and amino acid sequence determination and analysis, sequence comparison and phylogenetic analysis, quantitative real-time PCR enzyme expression analysis [Euglena gracilis]

Ruiz-Sola, M.; Rodriguez-Villalon, A.; Rodri­guez-Concepcion, M. Light-sensitive phytochrome-interacting factors (PIFs) are not required to regulate phytoene synthase gene expression in the root (2014), Plant Signal. Behav., 9, e29248.
Organisms: Arabidopsis thaliana
Function: metabolism (light-sensitive phytochrome-interacting factors are not required to regulate phytoene synthase gene expression in the root)
Expression: the phytochrome-interacting factor (PIF) family represses PSY expression in etiolated seedlings and mature leaves, but does not influence PSY expression in roots; up-regulated (the PSY gene is induced by light in photosynthetic tissues, while a root-specific upregulation of PSY expression is iduced by salt stress and abscisic acid. Light-sensitive phytochrome-interacting factors are not required to regulate phytoene synthase gene expression in the root)
Localisation: chloroplast; plastid
Source tissue: the genes encoding chloroplast PSY enzymes involved in photosynthesis are light-regulated, whereas those preferentially found in the root are not responsive to light but to salt, osmotic, or water stress, and specifically to abscisic acid; root

Liu, J.X.; Chiou, C.Y.; Shen, C.H.; Chen, P.J.; Liu, Y.C.; Jian, C.D.; Shen, X.L.; Shen, F.Q.; Yeh, K.W. RNA interference-based gene silencing of phytoene synthase impairs growth, carotenoids, and plastid phenotype in Oncidium hybrid orchid (2014), SpringerPlus, 3, 478.
Organisms: Oncidium hybrid cultivar
Function: malfunction (RNA interference-based gene silencing of phytoene synthase impairs growth, carotenoids, and plastid phenotype in Oncidium hybrid orchid. PSY-RNAi in transgenic Oncidium alters the expression pattern of biosynthetic pathway and leads to decreased accumulation of carotenoid contents. The transgenic orchids show downregulated level of enzyme PSY and geranyl synthase gene. They display semi-dwarf phenotype, brilliant green leaves, and development-arrested plastids with rare grana. The total carotenoid content is decreased and the efficiency of the photosynthetic electron transport is declined. The chlorophyll level and the expression of chlorophyll biosynthetic genes, such as OgGLUTR and OgCS are dramatically reduced. The endogenous level of gibberellic acid and abscisic acid in the dwarf transformants are 4fold lower than in wild-type plants. Chilling tolerance of the transgenic Oncidium plants is reduced); metabolism (phytoene synthase is the first rate-limiting regulatory enzyme in the carotenoid biosynthesis pathway)
Localisation: chloroplast
Source tissue: leaf; shoot
Variants: RNA interference-based gene silencing of phytoene synthase, the OgPSY RNAi construct driven by the 35S promoter is introduced into protocorm-like body (PLB) of Oncidium orchid by Agrobacterium tumefaciens-mediated transformation

Zhou, P.; Xie, W.; Li, A.; Wang, F.; Yao, Z.; Bian, Q.; Zhu, Y.; Yu, H.; Ye, L. Alleviation of metabolic bottleneck by combinatorial engineering enhanced astaxanthin synthesis in Saccharomyces cerevisiae (2017), Enzyme Microb. Technol., 100, 28-36 .
Organisms: Phaffia rhodozyma, Phaffia rhodozyma CGMCC As2.1557
Natural substrates and products: 2 geranylgeranyl diphosphate -> 15-cis-phytoene + 2 diphosphate (the enzyme is involved in the astaxanthin biosynthesis pathway) [Phaffia rhodozyma, Phaffia rhodozyma CGMCC As2.1557]
Function: metabolism (the enzyme is involved in the astaxanthin biosynthesis pathway) [Phaffia rhodozyma]
Cloning: astaxanthin yield in Saccharomyces cerevisiae is enhanced by combinational metabolic engineering and protein engineering targeting at the insufficient precursor supply and the weak downstream pathway capacity. Through introducing the positive GGPP synthase mutant CrtE03M together with overexpression of tHMG1, CrtI and CrtYB (from the cDNA of Xanthophyllomyces dendrorhous), the supply of the precursor beta-carotene is increased. Efficient conversion of beta-carotene to astaxanthin is achieved through increasing beta-carotene ketolase activity via directed evolution [Phaffia rhodozyma]

Bai, C.; Berman, J.; Farre, G.; Capell, T.; Sandmann, G.; Christou, P.; Zhu, C. Reconstruction of the astaxanthin biosynthesis pathway in rice endosperm reveals a metabolic bottleneck at the level of endogenous beta-carotene hydroxylase activity (2017), Transgenic Res., 26, 13-23 .
Organisms: Zea mays
Cloning: transgenic rice endosperm expressing phytoene synthase, phytoene desaturase and beta-carotene ketolase accumulates large amounts of canthaxanthin and adonirubin, plus additional ketocarotenoids in smaller amounts, such as astaxanthin
Application: nutrition (rice endosperm can be engineered to produce nutritionally important ketocarotenoids. The limited activity of endogenous beta-carotene hydroxylases causes a bottleneck in the extended ketocarotenoid pathway that must be overcome in order to maximize flux towards target ketocarotenoid molecules)

Ukibe, K.; Hashida, K.; Yoshida, N.; Takagi, H. Metabolic engineering of Saccharomyces cerevisiae for astaxanthin production and oxidative stress tolerance (2009), Appl. Environ. Microbiol., 75, 7205-7211 .
Organisms: Phaffia rhodozyma, Phaffia rhodozyma ATCC 24202
Cloning: overexpression in Saccharomyces cerevisiae. Yeast cells expressing CrtI, CrtYB, and CrtS from Xanthophyllomyces dendrorhous accumulate beta-carotene but not astaxanthin [Phaffia rhodozyma]

Tao, L.; Cheng, Q. Novel beta-carotene ketolases from non-photosynthetic bacteria for canthaxanthin synthesis (2004), Mol. Genet. Genomics, 272, 530-537 .
Organisms: Rhodococcus erythropolis, Rhodococcus erythropolis ATCC 47072

Zhu, Q.; Zeng, D.; Yu, S.; Cui, C.; Li, J.; Li, H.; Chen, J.; Zhang, R.; Zhao, X.; Chen, L.; Liu, Y.G. From golden rice to aSTARice bioengineering astaxanthin biosynthesis in rice endosperm (2018), Mol. Plant, 2018, 1440-1448 .
Organisms: Zea mays
Application: nutrition (bioengineering of astaxanthin biosynthesis in rice endosperm. Astaxanthin, a red-colored ketocarotenoid, has strong antioxidant activity and thus can benefit human health. However, astaxanthin is not produced in most higher plants. Introduction of a minimal set of four transgenes (sZmPSY1, sPaCrtI, sCrBKT, and sHpBHY, which encode the enzymes phytoene synthase, phytoene desaturase, beta-carotene ketolase, and beta-carotene hydroxylase, respectively) driven by rice endosperm-specific promoters establishes the carotenoid/ketocarotenoid/astaxanthin biosynthetic pathways in the endosperm of rice)

Kildegaard, K.R.; Adiego-Perez, B.; Domenech Belda, D.; Khangura, J.K.; Holkenbrink, C.; Borodina, I. Engineering of Yarrowia lipolytica for production of astaxanthin (2017), Synth. Syst. Biotechnol., 2, 287-294 .
Organisms: Phaffia rhodozyma
Application: nutrition (engineering of Yarrowia lipolytica for de novo production of the food and feed additive astaxanthin by fermentation. The astaxanthin-producing Yarrowia lipolytica shows great promise for employment in biological astaxanthin production. The genes for beta-carotene biosynthesis: bi-functional phytoene synthase/lycopene cyclase (crtYB) and phytoene desaturase (crtI) from Xanthophyllomyces dendrorhousa are introduced. The activities of 3-hydroxy-3-methylglutaryl-coenzyme A reductase (HMG1) and geranylgeranyl diphosphate synthase (GGS1/crtE) in the best producing strain are optimized. Downregulation of the competing squalene synthase SQS1 increases the beta-carotene titer. Then a beta-carotene ketolase (crtW) from Paracoccus sp. N81106 and hydroxylase (crtZ) from Pantoea ananatis are introduced to convert beta-carotene into astaxanthin. The constructed strain accumulates 10.4 mg/l of astaxanthin but also accumulates astaxanthin biosynthesis intermediates, 5.7 mg/l canthaxanthin, and 35.3 mg/l echinenone. The copy numbers of crtZ and crtW are optimized to obtain 3.5 mg/g dry cell weight (54.6 mg/l) of astaxanthin in a microtiter plate cultivation)

Jang, S.J.; Jeong, H.B.; Jung, A.; Kang, M.Y.; Kim, S.; Ha, S.H.; Kwon, J.K.; Kang, B.C. Phytoene synthase 2 can compensate for the absence of PSY1 in the control of color in Capsicum fruit (2020), J. Exp. Bot., 71, 3417-3427 .
Organisms: Capsicum annuum, Capsicum annuum MicroPep Yellow
Function: physiological function (phytoene synthase 2 (PSY2) can compensate for the absence of phytoene synthase 1 (PSY1) in pepper fruit, resulting in the yellow color of Capsicum annuum MicroPep Yellow fruits) [Capsicum annuum]
Source tissue: fruit [Capsicum annuum]

Dhandapani, R.; Singh, V.P.; Arora, A.; Bhattacharya, R.C.; Rajendran, A. Differential accumulation of ?-carotene and tissue specific expression of phytoene synthase (MaPsy) gene in banana (Musa sp) cultivars (2017), J. Food Sci. Technol., 54, 4416-4426 .
Organisms: Musa acuminata
Function: metabolism (the expression of the MaPsy gene for phytoene synthase shows a differential pattern in the peel and pulp suggesting MaPsy to be a regulatory enzyme in carotenoid accumulation in banana fruit)
Source tissue: exocarp; fruit (MaPsy transcripts are detected both in the peel and pulp of the banana fruit)

Cerda, A.; Moreno, J.; Acosta, D.; Godoy, F.; Cáceres, J.; Cabrera, R.; Stange, C. Functional characterisation and in silico modelling of MdPSY2 variants and MdPSY5 phytoene synthases from Malus domestica (2020), J. Plant Physiol., 249, 153166 .
Organisms: Malus domestica Fuji
Localisation: plastid
Source tissue: fruit (MdPSY2 and MdPSY5 are highly expressed during fruit ripening in line with an increment in carotenoid content in fruits); fruit (MdPSY2 is highly expressed during fruit ripening in line with an increment in carotenoid content in fruits); leaf (MdPSY2 and MdPSY5 are highly expressed in leaves); leaf (MdPSY2 is highly expressed in leaves)
Variants: Y358F (mutant shows lower enzymatic activity than the wild-type form in a heterologous complementation assay)

Camagna, M.; Welsch, R. Expression, Purification, and enzyme activity assay of phytoene synthase in vitro (2020), Methods Mol. Biol., 2083, 39-52 .
Organisms: Arabidopsis thaliana
Natural substrates and products: 2 geranylgeranyl diphosphate -> 15-cis-phytoene + 2 diphosphate
Substrates and products: 2 geranylgeranyl diphosphate -> 15-cis-phytoene + 2 diphosphate (overall reaction)
Function: physiological function (phytoene synthase catalyzes a rate-limiting step in carotenoid biosynthesis)
pH optimum: 7.6 (assay at)
Temperature optimum: 20 °C (assay at)
Cloning: expression in Escherichia coli
Purification: the purification protocol presents detailed instructions how to purify several milligrams of active enzyme from bacterial lysates, which includes initial recombinant enzyme enrichment through inclusion body purification, chaotropic unfolding, refolding in presence of detergents and purification through immobilized metal affinity chromatography

Chen, L.; Li, W.; Li, Y.; Feng, X.; Du, K.; Wang, G.; Zhao, L. Identified trans-splicing of YELLOW-FRUITED TOMATO 2 encoding the PHYTOENE SYNTHASE 1 protein alters fruit color by map-based cloning, functional complementation and RACE (2019), Plant Mol. Biol., 100, 647-658 .
Organisms: Solanum lycopersicum var. cerasiforme
Function: metabolism (trans-splicing of PHYTOENE SYNTHASE 1 alters tomato fruit color by map-based cloning)
Source tissue: fruit (trans-splicing of PHYTOENE SYNTHASE 1 alters tomato fruit color by map-based cloning)
Variants: a trans-splicing of PHYTOENE SYNTHASE 1 alters tomato fruit color by map-based cloning

Alvarez, D.; Voss, B.; Maass, D.; Wuest, F.; Schaub, P.; Beyer, P.; Welsch, R. Carotenogenesis is regulated by 5'UTR-mediated translation of phytoene synthase splice variants (2016), Plant Physiol., 172, 2314-2326 .
Organisms: Arabidopsis thaliana
Function: metabolism (carotenogenesis is regulated by 5'UTR-mediated translation of phytoene synthase splice variants. Arabidopsis thaliana possess a single phytoene synthase gene. This monogenic situation is compensated by the differential expression of two alternative splice variants, which differ in length and in the exon/intron retention of their 5'UTRs)

Flowerika, B.P.; Alok, A.; Kumar, J.; Thakur, N.; Pandey, A.; Pandey, A.K.; Upadhyay, S.K.; Tiwari, S. Characterization and expression analysis of phytoene synthase from bread wheat (Triticum aestivum L.) (2016), PLoS ONE, 11, e0162443 .
Organisms: Triticum aestivum Chinese Spring
Function: physiological function (phytoene synthetase is an important rate limiting enzyme in carotenoid biosynthetic pathway); physiological function (PSY3 is involved in drought response in wheat)
Expression: up-regulated (higher TaPSY expression is observed at 7 and 21 days after anthesis than 14 days after anthesis); up-regulated (the presence of light responsive elements in TaPSY promoters might be responsible for their higher expression in green tissues as compared to the root); up-regulated (the TaPSY3 was highly upregulated during the drought stress)
Localisation: chloroplast
Source tissue: caryopsis (the overall expression of all TaPSY genes is low but almost similar to that in aleurone and endosperm. TaPSY2 expression is nearly similar in all the seed tissues and layers. The highest expression of TaPSY1 and TaPSY3 is observed in embryo, followed by pericarp. The expression of TaPSY3 is higher than TaPSY1 in both embryo and pericarp); flag leaf (the expression of TaPSY1 and TaPSY3 is significantly higher than TaPSY2 in stem, leaf, and flag leaf); leaf (the expression of TaPSY1 and TaPSY3 is significantly higher than TaPSY2 in stem, leaf, and flag leaf); root (low expression of TaPSY1, TaPSY2 and TaPSY3 as compared to the green tissues); stem (the expression of TaPSY1 and TaPSY3 is significantly higher than TaPSY2 in stem, leaf, and flag leaf)

Park, S.; Kim, H.S.; Jung, Y.J.; Kim, S.H.; Ji, C.Y.; Wang, Z.; Jeong, J.C.; Lee, H.S.; Lee, S.Y.; Kwak, S.S. Orange protein has a role in phytoene synthase stabilization in sweetpotato (2016), Sci. Rep., 6, 33563 .
Organisms: Ipomoea batatas
Natural substrates and products: 2 geranylgeranyl diphosphate -> 15-cis-phytoene + 2 diphosphate (overall reaction)
Function: physiological function (the enzyme is involved in carotenoid accumulation and salt stress tolerance)
Stability: orange protein, a molecular chaperone, has a role in phytoene synthase stabilization

Yao, D.; Wang, Y.; Li, Q.; Ouyang, X.; Li, Y.; Wang, C.; Ding, L.; Hou, L.; Luo, M.; Xiao, Y. Specific upregulation of a cotton phytoene synthase gene produces golden cottonseeds with enhanced provitamin A (2018), Sci. Rep., 8, 1348 .
Organisms: Gossypium hirsutum
Function: metabolism (specific upregulation of a cotton phytoene synthase gene produces golden cottonseeds with enhanced provitamin A)
Expression: up-regulated (specific upregulation of a cotton phytoene synthase gene produces golden cottonseeds with enhanced provitamin A)
Cloning: expression in transgenic tobacco

Enzyme: EC 2.5.1.32: 15-cis-phytoene synthase.
Welsch 2008, Protein: isoform PSY3
Munne-Bosch 2009, Names used: phytoene synthase (involved in isoprenoid biosynthetic pathway); PSY
Borthakur 2008, Protein: PSY2 (Q2VEY0) [Daucus carota]; PmPSY-1 (A4F1Y6) [Prunus mume]; PSY1 (P08196) [Solanum lycopersicum]
Borthakur 2008, Names used: phytoene synthase [Camellia sinensis, Solanum lycopersicum, Daucus carota, Prunus mume]; PSY [Camellia sinensis, Solanum lycopersicum, Daucus carota, Prunus mume]
Fujisawa 2008, Protein: formerly called Erwinia uredovora 20D3
Fujisawa 2008, Names used: CrtB; phytoene synthase
Bhatnagar 2010, Names used: phytoene synthase; PSY; Zmpsy1
Rodriguez-Villalon 2009, Names used: phytoene synthase; PSY
Li 2009, Names used: phytoene synthase [Zea mays, Oryza sativa, Sorghum sp.]; PSY [Zea mays, Oryza sativa, Sorghum sp.]; PSY1 (in poaceae there are three genes encoding PSY, which are expressed in different pattern providing fine control of carotenogenesis that serves numerous physiological purposes) [Zea mays, Oryza sativa, Sorghum sp.]; PSY2 (in poaceae there are three genes encoding PSY, which are expressed in different pattern providing fine control of carotenogenesis that serves numerous physiological purposes) [Zea mays, Oryza sativa, Sorghum sp.]; PSY3 (in poaceae there are three genes encoding PSY, which are expressed in different pattern providing fine control of carotenogenesis that serves numerous physiological purposes) [Zea mays, Oryza sativa, Sorghum sp.]
Tran 2009, Protein: expresses two types of class II PSY, one is related to Haptophyta, the other one is related to the Rhodophyta [Aureococcus anophagefferens]; expresses class I PSY [Chlamydomonas reinhardtii, Chlorella variabilis, Nostoc sp. PCC 7120 = FACHB-418, Synechocystis sp. PCC 6803, Volvox carteri]; expresses class II PSY [Cyanidioschyzon merolae, Emiliania huxleyi, Phaeodactylum tricornutum]; PSY1B (C1J5N0), PSY2 (C1J5N1), O04007, Q66UF6 (PSY1B (C1J5N0): genome contains four paralogous of class I PSY; PSY2 (C1J5N1): genome contains four paralogous of class I PSY; O04007: genome contains four paralogous of class I PSY; Q66UF6: expresses class I PSY) [Dunaliella salina]; Q1KPR4 (expresses class I PSY) [Dunaliella sp. 336]; Q4TUC6 (expresses class I PSY) [Haematococcus lacustris]; expresses class I and class II PSY which differ in regions not essential to the enzymatic function [Micromonas commoda, Micromonas pusilla CCMP1545, Ostreococcus sp. 'lucimarinus', Ostreococcus sp. RCC809, Ostreococcus tauri]; psy2 (A9Q2P8), PSY1 (P08196) (psy2 (A9Q2P8): expresses two different class I PSY; PSY1 (P08196): expresses two different class I PSY) [Solanum lycopersicum]; PSY3 (B0KYU8), PSY2 (Q6EI12), PSY1 (Q6EIC3) (PSY3 (B0KYU8): expresses three different class I PSY; PSY2 (Q6EI12): expresses three different class I PSY; PSY1 (Q6EIC3): expresses three different class I PSY) [Zea mays]
Tran 2009, Names used: phytoene synthase [Chlamydomonas reinhardtii, Phaeodactylum tricornutum, Emiliania huxleyi, Synechocystis sp. PCC 6803, Volvox carteri, Cyanidioschyzon merolae, Ostreococcus tauri, Nostoc sp. PCC 7120 = FACHB-418, Dunaliella salina, Aureococcus anophagefferens, Ostreococcus sp. 'lucimarinus', Ostreococcus sp. RCC809, Micromonas commoda, Micromonas pusilla CCMP1545, Chlorella variabilis, Haematococcus lacustris, Dunaliella sp. 336, Zea mays, Solanum lycopersicum]; PSY [Phaeodactylum tricornutum, Cyanidioschyzon merolae, Ostreococcus tauri, Aureococcus anophagefferens, Ostreococcus sp. 'lucimarinus', Micromonas commoda, Micromonas pusilla CCMP1545]; PSY (An ancient gene duplication event leads to a class I PSY (I) and a class II PSY (II) in Haptophyta, Rhodophyta, Heterokontophyta as well as Pelagophyceae and Prasinophyceae. Both PSY classes share the essential characteristics of PSY including predicted substrate-Mg2+-binding sites (Aspartate-rich regions) and catalytic residues. Major differences between the two PSY classes appear to exist only in regions not essential to the enzymatic function.) [Phaeodactylum tricornutum, Emiliania huxleyi, Cyanidioschyzon merolae, Ostreococcus tauri, Aureococcus anophagefferens, Ostreococcus sp. 'lucimarinus', Ostreococcus sp. RCC809, Micromonas commoda, Micromonas pusilla CCMP1545]; PSY (Chlorophyceae, Streptophyta and Cyanophyta expresses class I PSY (I)) [Chlamydomonas reinhardtii, Synechocystis sp. PCC 6803, Volvox carteri, Nostoc sp. PCC 7120 = FACHB-418, Dunaliella salina, Chlorella variabilis, Haematococcus lacustris, Dunaliella sp. 336, Zea mays, Solanum lycopersicum]; PSY1 (expresses three different class I PSY) [Zea mays]; PSY1 (expresses two different class I PSY) [Solanum lycopersicum]; PSY1a [Dunaliella salina]; PSY1b [Dunaliella salina]; PSY2 [Dunaliella salina]; PSY2 (expresses three different class I PSY) [Zea mays]; PSY2 (expresses two different class I PSY) [Solanum lycopersicum]; PSY3 (expresses three different class I PSY) [Zea mays]
Maass 2009, Protein: PSY1 (P37271) (ecotype Wassilewskija) [Arabidopsis thaliana]; white-rooted wild carrot [Daucus carota subsp. carota]; PSY2 (Q2VEY0), PSY1 (Q2VEY1) (PSY2 (Q2VEY0): var. Weisse Kuettiger, a cultivar with white roots; PSY1 (Q2VEY1): var. Weisse Kuettiger, a cultivar with white roots) [Daucus carota subsp. sativus]
Maass 2009, Names used: AtPSY [Arabidopsis thaliana]; phytoene synthase [Daucus carota subsp. sativus, Arabidopsis thaliana, Daucus carota subsp. carota]; PSY [Daucus carota subsp. sativus, Arabidopsis thaliana, Daucus carota subsp. carota]; PSY1 [Daucus carota subsp. sativus]; PSY2 [Daucus carota subsp. sativus]
Kachanovsky 2012, Names used: fruit-specific phytoene synthase; phytoene synthase 1; PSY1
Kato 2016, Protein: A0A0U5ARE7 (gene crtB) [Euglena gracilis, Euglena gracilis Z]
Kato 2016, Names used: EgcrtB [Euglena gracilis]; phytoene synthase [Euglena gracilis]
Ruiz-Sola 2014, Protein: PSY1 (P37271)
Ruiz-Sola 2014, Names used: PSY
Liu 2014, Names used: PSY
Zhou 2017, Protein: crtYB (Q7Z859) [Phaffia rhodozyma, Phaffia rhodozyma CGMCC As2.1557]
Zhou 2017, Names used: crtYB [Phaffia rhodozyma]; phytoene synthase/lycopene cyclase [Phaffia rhodozyma]
Bai 2017, Protein: PSY1 (P49085)
Bai 2017, Names used: PSY1
Ukibe 2009, Protein: crtYB (Q7Z859) [Phaffia rhodozyma, Phaffia rhodozyma ATCC 24202]
Ukibe 2009, Names used: crtYB [Phaffia rhodozyma]; phytoene synthase/lycopene cyclase [Phaffia rhodozyma]
Tao 2004, Protein: Q5IKE1 [Rhodococcus erythropolis, Rhodococcus erythropolis ATCC 47072]
Tao 2004, Names used: CrtB [Rhodococcus erythropolis]; phytoene synthase [Rhodococcus erythropolis]
Zhu 2018, Protein: PSY1 (P49085) (synthetic constructs ZmPSY1 (Genbank: MG992315) based on maize PSY1; synthetic constructs ZmPSY1 (Genbank: MG992315) based on maize PSY1)
Zhu 2018, Names used: sZmPSY1 (synthetic constructs ZmPSY1 (Genbank: MG992315) based on maize PSY1)
Kildegaard 2017, Protein: crtYB (Q7Z859)
Kildegaard 2017, Names used: crtYB; phytoene synthase/lycopene cyclase
Jang 2020, Names used: phytoene synthase 2 [Capsicum annuum]; PSY2 [Capsicum annuum]
Dhandapani 2017, Names used: MaPsy1; MaPsy2; phytoene synthase
Cerda 2020, Protein: A0A0K1L4Y3
Cerda 2020, Names used: phytoene synthase; PSY2; PSY5
Camagna 2020, Protein: PSY1 (P37271)
Camagna 2020, Names used: phytoene synthase; PSY
Chen 2019, Names used: YELLOW-FRUITED TOMATO 2; yft2
Alvarez 2016, Protein: PSY1 (P37271)
Flowerika 2016, Names used: phytoene synthase; TaPSY1; TaPSY2; TaPSY3
Park 2016, Protein: A0A1B0NFD3
Yao 2018, Names used: PSY2